Diacetyl
Bos taurus, Comparative Toxicogenomics Database, MeSH D003931

Diacetyl affects the activity of protein:
- GLO1 (PMID 11513095)

Interactions in context:
- hexylglutathione inhibits the reaction [Diacetyl affects the activity of GLO1 protein] (PMID 11513095)
